pbx1a (ZFIN:ZDB-GENE-000405-1)
Organism: Danio rerio
Type: Gene Ontology causal activity model

Annotated activities:
- pbx1a acts causally upstream of or within neutrophil differentiation [mutant phenotype: PMID 21048033]
- pbx1a acts causally upstream of or within definitive hemopoiesis [mutant phenotype: PMID 21048033]
- pbx1a acts causally upstream of or within vasculature development [mutant phenotype: PMID 21048033]
- pbx1a acts causally upstream of or within swim bladder morphogenesis [mutant phenotype: PMID 20108353]